T0901317
Homo sapiens, Comparative Toxicogenomics Database, MeSH C423915

T0901317 results in increased expression of mRNA:
- CETP, LDLR, LIPG, LPL, SCARB1 (PMID 16142410)
- CXCL8, ICAM1, SELE, TNFSF15, VCAM1 (PMID 19426978)
- ABCA1, FASN, SCD, SREBF1 (PMID 15548517)
- APOE, NR1H3, PLTP (PMID 17449538)
- ACACA, SCD (PMID 23651738)
- ACLY, ELOVL6 (PMID 30003287)
- APOB, DGAT2 (PMID 28903485)
- ABCG1 (PMID 16024918)
- CYP1A1 (PMID 21646728)
- CYP3A4 (PMID 23732298)
- IL6 (PMID 27703007)
- MYLIP (PMID 29366778)
- NRIP1 (PMID 32123961)
- PNPLA3 (PMID 36347319)
- PPARA (PMID 19201410)
- SNCA (PMID 18841091)
- SULT2A1 (PMID 17256725)

T0901317 results in increased expression of protein:
- ABCA1, ABCG1 (PMID 17088262)
- NR1H2, NR1H3 (PMID 25980575)
- FASN (PMID 28903485)
- MYLIP (PMID 29366778)
- SNCA (PMID 18841091)
- SREBF1 (PMID 15548517)

T0901317 results in decreased expression of mRNA:
- ACACA, FASN (PMID 28903485)
- MTTP (PMID 36347319)

T0901317 binds to protein:
- NR1H2, NR1H3 (PMID 31195007)
- NR1I2 (PMID 28289823)

T0901317 results in increased activity of protein:
- NR1H2, NR1H3 (PMID 16819505)
- NR1I2 (PMID 21227907)

T0901317 results in decreased expression of protein:
- APOA1 (PMID 19883121)
- APOB (PMID 28903485)

T0901317 results in decreased activity of protein:
- NR1I3 (PMID 23665929)

T0901317 results in decreased activity of protein alternative form:
- NR1I3 (PMID 23899473)

T0901317 results in increased activity of protein alternative form:
- NR1I3 (PMID 23899473)

T0901317 affects the expression of mRNA:
- PPARG (PMID 28903485)

Interactions in context:
- 3-aminobenzamide promotes the reaction [T0901317 results in increased expression of ABCA1 mRNA] (PMID 27026705)
- atheronal-A inhibits the reaction [T0901317 results in increased expression of ABCA1 mRNA] (PMID 27703007)
- CGA protein inhibits the reaction [fatostatin promotes the reaction [T0901317 results in increased expression of ABCA1 mRNA]] (PMID 29366778)
- CGA protein inhibits the reaction [T0901317 results in increased expression of ABCA1 mRNA] (PMID 29366778)
- CGA protein inhibits the reaction [T0901317 results in increased expression of ABCA1 protein] (PMID 29366778)
- DDT inhibits the reaction [T0901317 results in increased expression of ABCA1 protein] (PMID 34045954)
- fatostatin promotes the reaction [T0901317 results in increased expression of ABCA1 mRNA] (PMID 29366778)
- [GH1 protein co-treated with T0901317] results in increased expression of ABCA1 mRNA (PMID 39979474)
- Ozone inhibits the reaction [T0901317 results in increased expression of ABCA1 mRNA] (PMID 27703007)
- PARP1 protein inhibits the reaction [T0901317 results in increased expression of ABCA1 mRNA] (PMID 27026705)
- [T0901317 co-treated with [Ascorbic Acid co-treated with beta-glycerophosphoric acid co-treated with Dexamethasone co-treated with INS protein]] results in increased expression of ABCA1 mRNA (PMID 25932594)
- CGA protein inhibits the reaction [fatostatin promotes the reaction [T0901317 results in increased expression of ABCG1 mRNA]] (PMID 29366778)
- CGA protein inhibits the reaction [T0901317 results in increased expression of ABCG1 mRNA] (PMID 29366778)
- fatostatin promotes the reaction [T0901317 results in increased expression of ABCG1 mRNA] (PMID 29366778)
- Ozone inhibits the reaction [T0901317 results in increased expression of ABCG1 mRNA] (PMID 27703007)
- [T0901317 co-treated with Alitretinoin] results in increased expression of ABCG1 mRNA (PMID 16024918)
- triphenyl phosphate inhibits the reaction [T0901317 results in increased expression of ABCG1 mRNA] (PMID 31724879)
- deoxypodophyllotoxin inhibits the reaction [T0901317 results in increased expression of ACACA mRNA] (PMID 30148990)
- isosilybin inhibits the reaction [T0901317 results in increased expression of ACACA mRNA] (PMID 36347319)
- Resveratrol inhibits the reaction [T0901317 results in increased expression of ACACA mRNA] (PMID 23651738)
- T0901317 inhibits the reaction [toosendanin results in decreased phosphorylation of ACACA protein] (PMID 38570025)
- T0901317 inhibits the reaction [1,2-linoleoylphosphatidylcholine results in increased secretion of APOA1 protein] (PMID 19717637)
- T0901317 inhibits the reaction [TNF protein results in decreased expression of APOA1 mRNA] (PMID 19883121)
- T0901317 inhibits the reaction [Simvastatin results in increased expression of APOM mRNA] (PMID 22160096)
- T0901317 inhibits the reaction [Simvastatin results in increased expression of APOM protein] (PMID 22160096)
- T0901317 inhibits the reaction [Cadmium Chloride results in decreased expression of CAT mRNA] (PMID 25980575)
- T0901317 inhibits the reaction [IFNG promotes the reaction [STAT1 protein binds to CCL2 promoter]] (PMID 21268089)
- T0901317 inhibits the reaction [IFNG results in increased expression of CCL2 mRNA] (PMID 21268089)
- [Alitretinoin co-treated with T0901317] results in increased expression of CETP mRNA (PMID 16142410)
- [CGA protein co-treated with fatostatin co-treated with T0901317] results in increased expression of HMGCR mRNA (PMID 29366778)
- CGA protein inhibits the reaction [fatostatin promotes the reaction [T0901317 results in increased expression of SREBF1 mRNA]] (PMID 29366778)
- CGA protein inhibits the reaction [T0901317 results in increased expression of MYLIP mRNA] (PMID 29366778)
- CGA protein inhibits the reaction [T0901317 results in increased expression of MYLIP protein] (PMID 29366778)
- CGA protein inhibits the reaction [T0901317 results in increased expression of SREBF1 mRNA] (PMID 29366778)
- [T0901317 co-treated with fatostatin] promotes the reaction [CGA protein results in increased secretion of Progesterone] (PMID 29366778)
- T0901317 inhibits the reaction [[CGA protein co-treated with FSHB protein] results in increased abundance of Progesterone] (PMID 20926582)
- [GH1 protein co-treated with T0901317] results in decreased expression of CPT1A mRNA (PMID 39979474)
- atheronal-A inhibits the reaction [T0901317 results in increased expression of CXCL8 mRNA] (PMID 27703007)
- T0901317 promotes the reaction [Tetrachlorodibenzodioxin results in increased expression of CYP1A1 mRNA] (PMID 21646728)
- T0901317 inhibits the reaction [NR1I3 protein results in increased expression of CYP2B6 mRNA] (PMID 23665929)
- NR1H3 protein inhibits the reaction [[T0901317 co-treated with NR1I2 protein] results in increased expression of CYP3A4 mRNA] (PMID 23732298)
- RXRA protein promotes the reaction [[T0901317 co-treated with NR1H3 protein] results in increased expression of CYP3A4 mRNA] (PMID 23732298)
- RXRA protein promotes the reaction [[T0901317 co-treated with NR1I2 protein] results in increased expression of CYP3A4 mRNA] (PMID 23732298)
- [T0901317 co-treated with NR1H3 protein] results in increased expression of CYP3A4 mRNA (PMID 23732298)
- [T0901317 co-treated with NR1I2 protein] results in increased expression of CYP3A4 mRNA (PMID 23732298)
- [T0901317 results in increased activity of NR1H3 protein] which results in decreased expression of CYP7B1 mRNA (PMID 17256725)
- NR1H3 protein affects the reaction [T0901317 results in increased expression of ELOVL6 mRNA] (PMID 30003287)
- [GH1 protein co-treated with T0901317] results in increased expression of FADS1 mRNA (PMID 39979474)
- T0901317 inhibits the reaction [toosendanin results in decreased expression of FAS protein] (PMID 38570025)
- atheronal-A inhibits the reaction [T0901317 results in increased expression of FASN mRNA] (PMID 27703007)
- [Bexarotene co-treated with T0901317] results in increased expression of FASN mRNA (PMID 32123961)
- [CD 3254 co-treated with T0901317] results in increased expression of FASN mRNA (PMID 32123961)
- deoxypodophyllotoxin inhibits the reaction [T0901317 results in increased expression of FASN mRNA] (PMID 30148990)
- [GH1 protein co-treated with T0901317] results in increased expression of FASN mRNA (PMID 39979474)
- puag-haad inhibits the reaction [T0901317 results in increased expression of FASN mRNA] (PMID 29702089)
- Resveratrol inhibits the reaction [T0901317 results in increased expression of FASN mRNA] (PMID 23651738)
- [GH1 protein co-treated with T0901317] results in decreased expression of GHR mRNA (PMID 39979474)
- [GH1 protein co-treated with T0901317] results in increased expression of GPT protein (PMID 39979474)
- [GH1 protein co-treated with T0901317] results in increased expression of SCD mRNA (PMID 39979474)
- [GH1 protein co-treated with T0901317] results in increased expression of SREBF1 mRNA (PMID 39979474)
- T0901317 inhibits the reaction [Lipopolysaccharides results in increased expression of ICAM1 mRNA] (PMID 19426978)
- T0901317 inhibits the reaction [IFNG results in increased expression of STAT1 mRNA] (PMID 21268089)
- atheronal-A inhibits the reaction [T0901317 results in increased expression of IL6 mRNA] (PMID 27703007)
- T0901317 inhibits the reaction [toosendanin results in decreased expression of LPIN1 protein] (PMID 38570025)
- [Alitretinoin co-treated with T0901317] results in increased expression of LPL mRNA (PMID 16142410)
- [2-(2-amino-3-methoxyphenyl)-4H-1-benzopyran-4-one co-treated with T0901317] inhibits the reaction [Emodin results in increased phosphorylation of MAPK1 protein] (PMID 26972667)
- [2-(2-amino-3-methoxyphenyl)-4H-1-benzopyran-4-one co-treated with T0901317] inhibits the reaction [Emodin results in increased phosphorylation of MAPK3 protein] (PMID 26972667)
- [Bexarotene co-treated with T0901317] results in decreased expression of MLXIPL mRNA (PMID 32123961)
- isosilybin inhibits the reaction [T0901317 results in decreased expression of MTTP mRNA] (PMID 36347319)
- T0901317 inhibits the reaction [NR1I3 protein binds to NCOA1 protein] (PMID 23665929)
- T0901317 promotes the reaction [NCOA1 protein binds to and results in increased activity of NR1I2 protein] (PMID 27551952)
- T0901317 promotes the reaction [NR1I3 protein binds to NCOR1 protein] (PMID 23665929)
- [Bexarotene co-treated with T0901317] results in increased expression of NR0B2 mRNA (PMID 32123961)
- [CD 3254 co-treated with T0901317] results in increased expression of NR0B2 mRNA (PMID 32123961)
- 2-ethylhexyldiphenylphosphate inhibits the reaction [T0901317 results in increased activity of NR1H2 protein] (PMID 31724879)
- Dust inhibits the reaction [T0901317 results in increased activity of NR1H2 protein] (PMID 31724879)
- [Dust results in increased abundance of 2-ethylhexyldiphenylphosphate] inhibits the reaction [T0901317 results in increased activity of NR1H2 protein] (PMID 31724879)
- [Dust results in increased abundance of triphenyl phosphate] inhibits the reaction [T0901317 results in increased activity of NR1H2 protein] (PMID 31724879)
- Ketoconazole inhibits the reaction [T0901317 results in increased activity of NR1H2 protein] (PMID 16819505)
- SR9238 inhibits the reaction [T0901317 results in increased activity of NR1H2 protein] (PMID 31724879)
- T0901317 binds to and results in increased activity of NR1H2 protein (PMID 16731579)
- T0901317 promotes the reaction [[NR1H3 protein binds to NR1H2 protein] which binds to SREBF1 promoter] (PMID 15548517)
- triphenyl phosphate inhibits the reaction [T0901317 results in increased activity of NR1H2 protein] (PMID 31724879)
- 2-ethylhexyldiphenylphosphate inhibits the reaction [T0901317 results in increased activity of NR1H3 protein] (PMID 31724879)
- atheronal-A inhibits the reaction [T0901317 results in increased activity of NR1H3 protein] (PMID 27703007)
- [Bexarotene co-treated with T0901317] results in increased expression of NR1H3 mRNA (PMID 32123961)
- [CD 3254 co-treated with T0901317] results in increased expression of NR1H3 mRNA (PMID 32123961)
- DDT inhibits the reaction [T0901317 results in increased expression of NR1H3 protein] (PMID 34045954)
- Dust inhibits the reaction [T0901317 results in increased activity of NR1H3 protein] (PMID 31724879)
- [Dust results in increased abundance of 2-ethylhexyldiphenylphosphate] inhibits the reaction [T0901317 results in increased activity of NR1H3 protein] (PMID 31724879)
- [Dust results in increased abundance of triphenyl phosphate] inhibits the reaction [T0901317 results in increased activity of NR1H3 protein] (PMID 31724879)
- Ketoconazole inhibits the reaction [T0901317 results in increased activity of NR1H3 protein] (PMID 16819505)
- NR1H3 protein affects the reaction [T0901317 results in increased expression of PPARA mRNA] (PMID 19201410)
- NR1H3 protein affects the reaction [T0901317 results in increased expression of SREBF1 mRNA] (PMID 30003287)
- NR1H3 protein affects the susceptibility to T0901317 (PMID 19201410)
- Resveratrol inhibits the reaction [T0901317 results in increased expression of NR1H3 mRNA] (PMID 23651738)
- SR9238 inhibits the reaction [T0901317 results in increased activity of NR1H3 protein] (PMID 31724879)
- T0901317 binds to and results in increased activity of NR1H3 protein (PMID 12932788, 12970175)
- [T0901317 co-treated with fatostatin] results in increased expression of NR1H3 mRNA (PMID 29366778)
- T0901317 inhibits the reaction [toosendanin results in decreased expression of NR1H3 protein] (PMID 38570025)
- triphenyl phosphate inhibits the reaction [T0901317 results in increased activity of NR1H3 protein] (PMID 31724879)
- T0901317 binds to and results in increased activity of NR1H4 protein (PMID 21291553)
- bisphenol AF inhibits the reaction [T0901317 binds to NR1I2 protein] (PMID 31195007)
- bisphenol A inhibits the reaction [T0901317 binds to NR1I2 protein] (PMID 31195007)
- bisphenol B inhibits the reaction [T0901317 binds to NR1I2 protein] (PMID 31195007)
- bisphenol Z inhibits the reaction [T0901317 binds to NR1I2 protein] (PMID 31195007)
- pazopanib inhibits the reaction [T0901317 results in increased activity of NR1I2 protein] (PMID 29356861)
- pimecrolimus inhibits the reaction [T0901317 results in increased activity of NR1I2 protein] (PMID 29356861)
- T0901317 binds to and results in increased activity of NR1I2 protein (PMID 21291553)
- 6-(4-chlorophenyl)imidazo(2,1-b)(1,3)thiazole-5-carbaldehyde O-(3,4-dichlorobenzyl)oxime inhibits the reaction [T0901317 results in decreased activity of NR1I3 protein] (PMID 23665929)
- T0901317 inhibits the reaction [6-(4-chlorophenyl)imidazo(2,1-b)(1,3)thiazole-5-carbaldehyde O-(3,4-dichlorobenzyl)oxime results in increased activity of NR1I3 protein mutant form] (PMID 23665929)
- [Bexarotene co-treated with T0901317] results in increased expression of NRIP1 mRNA (PMID 32123961)
- [CD 3254 co-treated with T0901317] results in increased expression of NRIP1 mRNA (PMID 32123961)
- isosilybin inhibits the reaction [T0901317 results in increased expression of PNPLA3 mRNA] (PMID 36347319)
- T0901317 binds to and results in decreased activity of RORC protein (PMID 22659100)
- T0901317 inhibits the reaction [25-hydroxycholesterol binds to RORC protein] (PMID 22659100)
- [Bexarotene co-treated with T0901317] results in increased expression of SCD mRNA (PMID 32123961)
- [CD 3254 co-treated with T0901317] results in increased expression of SCD mRNA (PMID 32123961)
- deoxypodophyllotoxin inhibits the reaction [T0901317 results in increased expression of SCD mRNA] (PMID 30148990)
- puag-haad inhibits the reaction [T0901317 results in increased expression of SCD mRNA] (PMID 29702089)
- Resveratrol inhibits the reaction [T0901317 results in increased expression of SCD mRNA] (PMID 23651738)
- T0901317 inhibits the reaction [Lipopolysaccharides results in increased expression of SELE mRNA] (PMID 19426978)
- SESN2 protein inhibits the reaction [T0901317 results in increased expression of SREBF1 protein] (PMID 23651738)
- atheronal-A inhibits the reaction [T0901317 results in increased expression of SREBF1 mRNA] (PMID 27703007)
- [Bexarotene co-treated with T0901317] results in increased expression of SREBF1 mRNA (PMID 32123961)
- [CD 3254 co-treated with T0901317] results in increased expression of SREBF1 mRNA (PMID 32123961)
- deoxypodophyllotoxin inhibits the reaction [T0901317 results in increased expression of SREBF1 mRNA] (PMID 30148990)
- deoxypodophyllotoxin inhibits the reaction [T0901317 results in increased expression of SREBF1 protein] (PMID 30148990)
- dorsomorphin inhibits the reaction [deoxypodophyllotoxin inhibits the reaction [T0901317 results in increased expression of SREBF1 protein]] (PMID 30148990)
- dorsomorphin inhibits the reaction [puag-haad inhibits the reaction [T0901317 results in increased expression of SREBF1 protein]] (PMID 29702089)
- Estradiol inhibits the reaction [T0901317 results in increased expression of SREBF1 mRNA] (PMID 38191086)
- fatostatin promotes the reaction [T0901317 results in increased expression of SREBF1 mRNA] (PMID 29366778)
- Genistein inhibits the reaction [T0901317 results in increased expression of SREBF1 protein] (PMID 29702089)
- isosilybin inhibits the reaction [T0901317 results in increased expression of SREBF1 mRNA] (PMID 36347319)
- isosilybin inhibits the reaction [T0901317 results in increased expression of SREBF1 protein] (PMID 36347319)
- puag-haad inhibits the reaction [T0901317 results in increased expression of SREBF1 protein] (PMID 29702089)
- Resveratrol inhibits the reaction [T0901317 results in increased expression of SREBF1 mRNA] (PMID 23651738)
- Resveratrol inhibits the reaction [T0901317 results in increased expression of SREBF1 protein] (PMID 23651738)
- T0901317 inhibits the reaction [toosendanin results in decreased expression of SREBF1 protein] (PMID 38570025)
- Tamoxifen promotes the reaction [T0901317 results in increased expression of SREBF1 mRNA] (PMID 38191086)
- T0901317 inhibits the reaction [Lipopolysaccharides results in increased expression of VCAM1 mRNA] (PMID 19426978)

Effects on cell and tissue processes:
- Fenofibrate inhibits the reaction [T0901317 inhibits the reaction [Cadmium Chloride results in increased apoptotic process]], in Kidney Tubules, Proximal, Cell Line (PMID 25980575)
- T0901317 inhibits the reaction [Cadmium Chloride results in increased apoptotic process], in Kidney Tubules, Proximal, Cell Line (PMID 25980575)
- T0901317 results in increased apoptotic process, in Liver, Cell Line (PMID 37046073)
- T0901317 inhibits the reaction [Cadmium Chloride results in decreased cell population proliferation], in Kidney Tubules, Proximal, Cell Line (PMID 25980575)
- [CGA protein co-treated with T0901317 co-treated with fatostatin] results in decreased cholesterol biosynthetic process, in Granulosa Cells, Cells, Cultured, Intracellular Space (PMID 29366778)
- [CGA protein co-treated with T0901317] results in increased cholesterol efflux, in Granulosa Cells, Cells, Cultured (PMID 29366778)
- T0901317 results in increased cholesterol efflux, in Granulosa Cells, Cells, Cultured (PMID 29366778)
- [T0901317 results in decreased detection of oxidative stress] which results in decreased abundance of Reactive Oxygen Species, in Liver, Cell Line (PMID 37046073)
- T0901317 results in increased detection of oxidative stress, in Liver, Cell Line (PMID 37046073)
- T0901317 results in increased fatty acid transport, in Hepatocytes, Cell Line (PMID 28903485)
- [GH1 protein co-treated with T0901317] results in increased lipid droplet formation, in Liver (PMID 39979474)
- T0901317 results in increased lipid droplet formation, in Hepatocytes, Cell Line (PMID 28903485)
- T0901317 results in increased lipid droplet formation, in Liver, Cell Line (PMID 37046073)
- T0901317 inhibits the reaction [toosendanin results in increased negative regulation of lipid biosynthetic process], in Liver, Cell Line, Tumor (PMID 38570025)
- T0901317 results in increased palmitic acid biosynthetic process, in Liver, Cell Line, Tumor (PMID 30003287)
- T0901317 results in increased phospholipid biosynthetic process, in Hepatocytes, Cell Line (PMID 28903485)
- DDT inhibits the reaction [T0901317 results in increased positive regulation of amyloid-beta clearance], in Brain, Cell Line, Tumor (PMID 34045954)
- T0901317 results in increased positive regulation of amyloid-beta clearance, in Brain, Cell Line, Tumor (PMID 34045954)
- T0901317 inhibits the reaction [toosendanin results in increased positive regulation of cell death], in Liver, Cell Line, Tumor (PMID 38570025)
- [fatostatin co-treated with T0901317] results in decreased progesterone secretion, in Granulosa Cells, Cells, Cultured (PMID 29366778)
- [T0901317 co-treated with fatostatin] inhibits the reaction [CGA protein results in increased progesterone secretion], in Granulosa Cells, Cells, Cultured (PMID 29366778)
- T0901317 inhibits the reaction [Cadmium Chloride results in increased reactive oxygen species metabolic process], in Kidney Tubules, Proximal, Cell Line (PMID 25980575)
- T0901317 affects regulation of mitochondrial membrane potential, in Liver, Cell Line, Mitochondria (PMID 37046073)
- T0901317 results in increased triglyceride biosynthetic process, in Liver, Cell Line, Tumor (PMID 30003287)
- Bexarotene promotes the reaction [[T0901317 affects triglyceride metabolic process] which results in increased abundance of Triglycerides], in Hepatocytes, Cell Line (PMID 32123961)
- CD 3254 promotes the reaction [[T0901317 affects triglyceride metabolic process] which results in increased abundance of Triglycerides], in Hepatocytes, Cell Line (PMID 32123961)
- Estradiol inhibits the reaction [[T0901317 affects triglyceride metabolic process] which results in increased abundance of Triglycerides], in Hep G2 Cells (PMID 38191086)
- [GH1 protein co-treated with T0901317] affects triglyceride metabolic process, in Plasma (PMID 39979474)
- [[GH1 protein co-treated with T0901317] affects triglyceride metabolic process] which results in increased abundance of Triglycerides, in Plasma (PMID 39979474)
- isosilybin inhibits the reaction [[T0901317 affects triglyceride metabolic process] which results in increased abundance of Triglycerides], in Hep G2 Cells (PMID 36347319)
- T0901317 affects triglyceride metabolic process, in Hepatocytes, Cell Line (PMID 32123961)
- T0901317 affects triglyceride metabolic process, in Hep G2 Cells (PMID 38191086)
- [T0901317 affects triglyceride metabolic process] which results in increased abundance of Triglycerides, in Hepatocytes, Cell Line (PMID 32123961)
- [T0901317 affects triglyceride metabolic process] which results in increased abundance of Triglycerides, in Hep G2 Cells (PMID 36347319, 38191086)
- T0901317 promotes the reaction [[Bexarotene affects triglyceride metabolic process] which results in increased abundance of Triglycerides], in Hepatocytes, Cell Line (PMID 32123961)
- T0901317 promotes the reaction [[CD 3254 affects triglyceride metabolic process] which results in increased abundance of Triglycerides], in Hepatocytes, Cell Line (PMID 32123961)
- Tamoxifen promotes the reaction [[T0901317 affects triglyceride metabolic process] which results in increased abundance of Triglycerides], in Hep G2 Cells (PMID 38191086)
